Organism: Homo sapiens

Regulation collected from pathway and interaction resources:
1. Binding partners, no direction known: [this gene product] [HPRD, Lit-BM-17; PMID 16778767]; MT1A [Lit-BM-17, SPIKE; PMID 16778767]; MT2A [Lit-BM-17, SPIKE; PMID 16778767]

Intercellular roles and location: cell surface, extracellular, intracellular, plasma membrane, plasma membrane transmembrane, receptor, transmembrane

Target: GPR50
Identifier: Q13585
Protein name: Melatonin-related receptor